A microbial biotransformation rule
Aerobic Likelihood: Neutral
EAWAG-BBD Reaction(s):
- 5,6-Dihydroxy-3-methyl-2-oxo-1,2-dihydroquinoline (CC1=Cc2c(O)c(O)ccc2NC1=O) + O2 => 3-Methyl-5-hydroxy-6-(3-carboxy-3-oxopropenyl)-1H-2-pyridon (CC1=CC(O)=C(NC1=O)\C=C\C(=O)C([O-])=O); catalysed by 5,6-dihydroxy-3-methyl-2-oxo-1,2-dihydroquinoline dioxygenase (EC 1.13.11.-); reference: Schach S, Schwarz G, Fetzner S, Lingens F. Biol Chem Hoppe Seyler (1993) 374(3): 175-81.
Enzymes whose known reactions match this rule in silico (enviLink): 5,6-dihydroxy-3-methyl-2-oxo-1,2-dihydroquinoline dioxygenase (EC 1.13.11.-).

Rule bt0281: 5,6-Dihydroxy-3-methyl-2-oxo-1,2-dihydroquinoline derivative -> 3-Methyl-5-hydroxy-6-(3-carboxy-3-oxopropenyl)-1H-2-pyridon derivative.